Peptidoglycan Maturation in Acetobacter pomorum
Subsystem of Ankrah2021 - Genome scale metabolic model of Drosophila gut microbe Acetobacter pomorum (BioModels MODEL2002040003), a genome-scale metabolic model of Acetobacter pomorum. It holds 10 reactions and 8 genes.

- 2 Undecaprenyl-diphospho-N-acetylmuramoyl-(N-acetylglucosamine)-L-ala-D-glu-meso-2,6-diaminopimeloyl-D-ala-D-ala [cytoplasm] => 2 H+ [cytoplasm] + two linked disacharide pentapeptide murein units (uncrosslinked, middle of chain) [periplasm] + 2 Undecaprenyl diphosphate [cytoplasm]. Murein polymerizing transglycosylase (EC 2.4.1.129), encoded by ApDm4_0094 and ApDm4_2486 and ApDm4_1119 and ApDm4_1586. mrcAB;ftsW;murJ
- two linked disacharide pentapeptide murein units (uncrosslinked, middle of chain) [periplasm] + Undecaprenyl-diphospho-N-acetylmuramoyl-(N-acetylglucosamine)-L-ala-D-glu-meso-2,6-diaminopimeloyl-D-ala-D-ala [cytoplasm] => H+ [cytoplasm] + three linked disacharide pentapeptide murein units (uncrosslinked, middle of chain) [periplasm] + Undecaprenyl diphosphate [cytoplasm]. Murein polymerizing transglycosylase 2 (three linked units) (EC 2.4.1.129), encoded by ApDm4_0094 and ApDm4_2486 and ApDm4_1119 and ApDm4_1586. mrcAB;ftsW;murJ
- three linked disacharide pentapeptide murein units (uncrosslinked, middle of chain) => 2 D-Alanine + three disacharide linked murein units (pentapeptide crosslinked tetrapeptide (A2pm->D-ala) tetrapeptide corsslinked tetrapeptide (A2pm->D-ala)) (middle of chain) in the periplasm. Murein crosslinking transpeptidase 1A:(A2pm->D-ala) (periplasm), encoded by ApDm4_0094 and ApDm4_1124 and ApDm4_2485.
- H2O + three disacharide linked murein units (pentapeptide crosslinked tetrapeptide (A2pm->D-ala) tetrapeptide corsslinked tetrapeptide (A2pm->D-ala)) (middle of chain) => D-Alanine + three disacharide linked murein units (tetrapeptide crosslinked tetrapeptide (A2pm->D-ala) & tetrapeptide corsslinked tetrapeptide (A2pm->D-ala)) (middle of chain) in the periplasm. Murein D,D-carboxypeptidase (murein5px4px4p) (periplasm) (EC 3.4.16.4), encoded by ApDm4_0426 or ApDm4_0675.
- H2O + two linked disacharide pentapeptide murein units (uncrosslinked, middle of chain) => D-Alanine + two linked disacharide pentapeptide and tetrapeptide murein units (uncrosslinked, middle of chain) in the periplasm. Murein D,D-carboxypeptidase (murein5p5p) (periplasm) (EC 3.4.16.4), encoded by ApDm4_0426 or ApDm4_0675.
- H2O + two linked disacharide pentapeptide and tetrapeptide murein units (uncrosslinked, middle of chain) => D-Alanine + two linked disacharide tetrapeptide murein units (uncrosslinked, middle of chain) in the periplasm. Murein D,D-carboxypeptidase (murein5p4p) (periplasm) (EC 3.4.16.4), encoded by ApDm4_0426 or ApDm4_0675.
- two linked disacharide pentapeptide murein units (uncrosslinked, middle of chain) => D-Alanine + two disacharide linked murein units, pentapeptide crosslinked tetrapeptide (A2pm->D-ala) (middle of chain) in the periplasm. Murein crosslinking transpeptidase 1A:(A2pm->D-ala) (periplasm), encoded by ApDm4_0094 and ApDm4_1124 and ApDm4_2485.
- H2O + two disacharide linked murein units, pentapeptide crosslinked tetrapeptide (A2pm->D-ala) (middle of chain) => D-Alanine + two disacharide linked murein units, tetrapeptide corsslinked tetrapeptide (A2pm->D-ala) (middle of chain) in the periplasm. Murein D,D-carboxypeptidase (murein5px4p) (periplasm) (EC 3.4.16.4), encoded by ApDm4_0426 or ApDm4_0675.
- two linked disacharide pentapeptide murein units (uncrosslinked, middle of chain) => D-Alanyl-D-alanine + two disacharide linked murein units, pentapeptide corsslinked tripeptide (A2pm->A2pm) (middle of chain) in the periplasm. Murein crosslinking transpeptidase 1B:(A2pm->A2pm) (periplasm) (EC 2.4.1.129), encoded by ApDm4_0094.
- H2O + two linked disacharide pentapeptide and tripeptide murein units (uncrosslinked, middle of chain) => D-Alanine + two linked disacharide tetrapeptide and tripeptide murein units (uncrosslinked, middle of chain) in the periplasm. Murein D,D-carboxypeptidase (murein5p3p) (periplasm) (EC 3.4.16.4), encoded by ApDm4_0426 or ApDm4_0675.